Pathway figure: Portrayed here is a molecular pathway analysis of genes regulated in the mouse nucleus accumbens by a direct infusion of the HDAC inhibitor MS-275 after chronic social defeat stress
Paper: From synapse to nucleus: novel targets for treating depression. Herbert E. Covington, et al. Neuropharmacology. ;58(4-5):683. PMC2821954, Figure 2
Possible Homo sapiens genes, matched automatically to the figure's text: TGFA, ADRA1A, EGFR, JAK1, RGS3, STAT2, RHO, REST, IFIT3

Caption: Portrayed here is a molecular pathway analysis of genes regulated in the mouse nucleus accumbens by a direct infusion of the HDAC inhibitor MS-275 after chronic social defeat stress. Infusion of MS-275 promotes antidepressant-like behavioral responses and significantly regulates genes as revealed by microarray analysis. Examples of highly regulated molecular pathways that may provide novel targets for treating depression include genes that encode presynaptic vesicular proteins, plasma membrane receptors, intracellular signaling molecules, proteins that regulate the actin cytoskeleton, and the transcriptional regulatory machinery. Reprinted with permission from The Journal of Neuroscience ().
